One subsystem of Szappanos2011_GeneticInteractionNetwork_YeastMetabolism (BioModels MODEL1107190000), a genome-scale metabolic model of Saccharomyces cerevisiae: 44 reactions and 4 genes.

1. 3 4 hydroxyphenyl pyruvate peroxisomal transport via proton symport
   3 4 Hydroxyphenyl pyruvate [cytosol] + H [cytosol] <=> 3 4 Hydroxyphenyl pyruvate [peroxisome] + H [peroxisome]

2. 4 hydroxy 2 oxoglutarate peroxisomal transport via diffusion
   4 Hydroxy 2 oxoglutarate [cytosol] <=> 4 Hydroxy 2 oxoglutarate [peroxisome]

3. acetylcarnitine transport out of peroxisome
   O Acetylcarnitine [peroxisome] => O Acetylcarnitine [cytosol]

4. acetate transport peroxisomal
   Acetate [cytosol] <=> Acetate [peroxisome]

5. AKG transporter peroxisome
   2 Oxoglutarate [cytosol] <=> 2 Oxoglutarate [peroxisome]

6. aspartate glutamate peroxisomal shuttle
   L Aspartate [cytosol] + L Glutamate [peroxisome] <=> L Glutamate [cytosol] + L Aspartate [peroxisome]

7. AMPATP transporter peroxisomal
   ATP [cytosol] + AMP [peroxisome] + H [peroxisome] => AMP [cytosol] + H [cytosol] + ATP [peroxisome]
   Genes: ANT1

8. ADPATP transporter peroxisomal
   ATP [cytosol] + ADP [peroxisome] + H [peroxisome] => ADP [cytosol] + H [cytosol] + ATP [peroxisome]
   Genes: ANT1

9. CO2 peroxisomal transport
   CO2 [cytosol] <=> CO2 [peroxisome]

10. carnitine acetylcarnitine carrier peroxisomal
   L Carnitine [cytosol] + O Acetylcarnitine [peroxisome] => O Acetylcarnitine [cytosol] + L Carnitine [peroxisome]

11. carnitine transport into peroxsiome
   L Carnitine [cytosol] => L Carnitine [peroxisome]

12. cystathione peroxisomal transport
   L Cystathionine [cytosol] <=> L Cystathionine [peroxisome]

13. L erythro 4 hydroxyglutamate peroxisomal transport via diffusion
   L erythro 4 Hydroxyglutamate [cytosol] <=> L erythro 4 Hydroxyglutamate [peroxisome]

14. fatty acid peroxisomal transport
   Decanoate n C100 [cytosol] => Decanoate n C100 [peroxisome]

15. fatty acid peroxisomal transport
   Dodecanoate n C120 [cytosol] => Dodecanoate n C120 [peroxisome]

16. fatty acid peroxisomal transport via ABC system
   Tetradecanoyl CoA n C140CoA [cytosol] + ATP [peroxisome] + H2O [peroxisome] => ADP [peroxisome] + H [peroxisome] + Phosphate [peroxisome] + Tetradecanoyl CoA n C140CoA [peroxisome]
   Genes: PXA1 and PXA2

17. fatty acid peroxisomal transport
   tetradecanoate n C140 [cytosol] => tetradecanoate n C140 [peroxisome]

18. fatty acid peroxisomal transport via ABC system
   Tetradecenoyl CoA n C141CoA [cytosol] + ATP [peroxisome] + H2O [peroxisome] => ADP [peroxisome] + H [peroxisome] + Phosphate [peroxisome] + Tetradecenoyl CoA n C141CoA [peroxisome]
   Genes: PXA1 and PXA2

19. fatty acid peroxisomal transport
   tetradecenoate n C141 [cytosol] => tetradecenoate n C141 [peroxisome]

20. fatty acyl CoA peroxisomal transport via ABC system
   Palmitoyl CoA n C160CoA [cytosol] + ATP [peroxisome] + H2O [peroxisome] => ADP [peroxisome] + H [peroxisome] + Phosphate [peroxisome] + Palmitoyl CoA n C160CoA [peroxisome]
   Genes: PXA1 and PXA2

21. fatty acid peroxisomal transport
   Hexadecanoate n C160 [cytosol] => Hexadecanoate n C160 [peroxisome]

22. fatty acyl CoA peroxisomal transport via ABC system
   Hexadecenoyl CoA n C161CoA [cytosol] + ATP [peroxisome] + H2O [peroxisome] => ADP [peroxisome] + H [peroxisome] + Hexadecenoyl CoA n C161CoA [peroxisome] + Phosphate [peroxisome]
   Genes: PXA1 and PXA2

23. fatty acid peroxisomal transport
   Hexadecenoate n C161 [cytosol] => Hexadecenoate n C161 [peroxisome]

24. fatty acyl CoA transport via ABC system
   Stearoyl CoA n C180CoA [cytosol] + ATP [peroxisome] + H2O [peroxisome] => ADP [peroxisome] + H [peroxisome] + Phosphate [peroxisome] + Stearoyl CoA n C180CoA [peroxisome]
   Genes: PXA1 and PXA2

25. fatty acyl CoA peroxisomal transport via ABC system
   Octadecenoyl CoA n C181CoA [cytosol] + ATP [peroxisome] + H2O [peroxisome] => ADP [peroxisome] + H [peroxisome] + Octadecenoyl CoA n C181CoA [peroxisome] + Phosphate [peroxisome]
   Genes: PXA1 and PXA2

26. fatty acyl CoA peroxisomal transport via ABC system
   Octadecynoyl CoA n C182CoA [cytosol] + ATP [peroxisome] + H2O [peroxisome] => ADP [peroxisome] + H [peroxisome] + Octadecynoyl CoA n C182CoA [peroxisome] + Phosphate [peroxisome]
   Genes: PXA1 and PXA2

27. fatty acid peroxisomal transport
   tetracosanoate n C240 [cytosol] => tetracosanoate n C240 [peroxisome]
   Genes: FAT1

28. fatty acid peroxisomal transport
   hexacosanoate n C260 [cytosol] => hexacosanoate n C260 [peroxisome]
   Genes: FAT1

29. fatty acid peroxisomal transport
   octanoate n C80 [cytosol] => octanoate n C80 [peroxisome]

30. glyoxylate transport peroxisomal
   Glyoxylate [cytosol] <=> Glyoxylate [peroxisome]

31. H2O transport peroxisomal
   H2O [cytosol] <=> H2O [peroxisome]

32. Homocysteine peroxisomal transport via proton symport
   H [cytosol] + L Homocysteine [cytosol] <=> H [peroxisome] + L Homocysteine [peroxisome]

33. fatty acid intracellular transport
   Hexacosanoyl CoA n C260CoA [cytosol] <=> Hexacosanoyl CoA n C260CoA [peroxisome]

34. ammonia peroxisomal transport
   Ammonium [cytosol] <=> Ammonium [peroxisome]

35. NMN peroxisomal transport via proton symport
   H [cytosol] + NMN [cytosol] <=> H [peroxisome] + NMN [peroxisome]

36. phosphate peroxisomal transport via proton symport
   H [cytosol] + Phosphate [cytosol] <=> H [peroxisome] + Phosphate [peroxisome]

37. pyruvate peroxisomal transport via proton symport
   H [cytosol] + Pyruvate [cytosol] <=> H [peroxisome] + Pyruvate [peroxisome]

38. oxidized thioredoxin peroxisomal transport via diffusion
   Oxidized thioredoxin [cytosol] <=> Oxidized thioredoxin [peroxisome]

39. reduced thioredoxin peroxisomal transport via diffusion
   Reduced thioredoxin [cytosol] <=> Reduced thioredoxin [peroxisome]

40. fatty acid intracellular transport
   tetracosanoyl CoA n C240CoA [cytosol] <=> tetracosanoyl CoA n C240CoA [peroxisome]

41. tyrosine peroxisomal transport via proton symport
   H [cytosol] + L Tyrosine [cytosol] <=> H [peroxisome] + L Tyrosine [peroxisome]

42. citratemalate antiport into peroxisome
   L Malate [cytosol] + Citrate [peroxisome] <=> Citrate [cytosol] + L Malate [peroxisome]

43. citrateisocitrate antiport into peroxisome
   Citrate [cytosol] + Isocitrate [peroxisome] <=> Isocitrate [cytosol] + Citrate [peroxisome]

44. malateoxaloacetate shuttle
   Oxaloacetate [cytosol] + L Malate [peroxisome] <=> L Malate [cytosol] + Oxaloacetate [peroxisome]

Genes: ANT1, PXA1, PXA2, FAT1

Subsystem: Transport  Peroxisomal